Pathway figure: Regulatory factors affecting seed oil accumulation and heteromeric acetyl‐CoA carboxylase (ACCase) activity
Paper: Understanding the dynamic nature of plant lipid anabolic and catabolic metabolism is key to sustainable oilseed engineering. Prasad Parchuri, et al. New Phytol. 2025 Dec 24;249(5). PMC12873504, F1

Caption: Regulatory factors affecting seed oil accumulation and heteromeric acetyl‐CoA carboxylase (ACCase) activity. The diagram shows characterized factors that affect fatty acid synthesis including substrate production, heteromeric ACCase (htACCase) activity, and FAS. Enzymes and pathways that positively affect FAS when overexpressed or upregulated are denoted in blue, while pathways with negative effects are labeled in pink (with blunt arrows), dashed lines indicate multiple enzymatic steps. Modifications to nutrient delivery as well as phosphoenolpyruvate and pyruvate delivery transport into plastids via phosphoenolpyruvate/phosphate translocator (PPT1) and bile acid: sodium symporter family protein 2 (BASS2) had positive effects on seed oil accumulation. For model purposes, the BC : BCCP : BADC ratio was assumed to be 1 : 1 : 1. The association between BCCP and BADC proteins is shown to have a rheostat‐like effect on ACCase activity regulated in part through diurnal changes in the ionic milieu as well as interaction with the cellular energy and nitrogen sensor PII. Regulation of the carboxyltransferase complex (α‐CT/β‐CT), half of the heteromeric ACCase, is summarized to the right including phosphorylation, reduction in sulfide bonds, feedback inhibition via acyl‐ACP, and diurnal responses to light via pH. The CT complex also associates with the inner envelope RFS and CTI proteins to inhibit ACCase activity. Following malonyl‐CoA production and FA synthesis via FAS, acyl‐ACPs are cleaved to free fatty acids via the FATA/B thioesterases, which are also targets of oil/FA engineering. Final export of free fatty acids and catalysis to acyl‐CoA substrates via the FAX and LACS proteins are also targets of increased oil engineering. 2‐OG, 2‐oxoglutarate; BADC, biotin/lipoyl attachment domain‐containing protein; BASS, bile acid sodium symporter; BC, biotin carboxylase; BC, biotin carboxylase; BCCP, biotin carboxyl carrier protein; BCCP, biotin carboxyl carrier protein; CT, carboxyltransferase; CTI, carboxyltransferase interactor; FAS, fatty acid synthase complex; FAT, fatty acyl‐ACP thioesterase; FAX, fatty acid export; glc‐6‐P, glucose‐6‐phosphate; LACS, long‐chain acyl‐CoA synthetase; OAA, oxaloacetate; PEP, phosphoenolpyruvate; PPT, PEP/Pi Transporter; RFS, regulator of fatty acid synthesis; α/β‐CT, carboxyltransferase
